MNXR118404: reaction in the MetaNetX namespace

Reaction: S-adenosyl-L-homocysteine (MNXM1102167) + H(+) (MNXM1) + 3',4'-dimethylmyricetin (MNXM62751) = S-adenosyl-L-methionine (MNXM1363767) + laricitrin (MNXM2389)
Mass and charge balanced.
EC numbers: 2.1.1

The same reaction in each source database:
- MetaCyc RXN-13914: S-adenosyl-L-methionine + laricitrin => H+ + 3',4'-dimethylmyricetin + S-adenosyl-L-homocysteine
- ModelSEED rxn46754: S-Adenosyl-L-methionine + Laricitrin = S-Adenosyl-homocysteine + H+ + 3',4'-dimethylmyricetin
